Category: Tuberculosis, Pulmonary
Organism: Homo sapiens
Source: DisGeNet, disease

Members (3):
ASAP1, CCL2, CD209